An enzyme

## Reaction
  D-glyceraldehyde 3-phosphate + arsenate + NAD+ = 1-arsono-3-phospho-D-glycerate + NADH + H+

## Reactions in KEGG
  D-Glyceraldehyde 3-phosphate + Arsenate ion + NAD+ <=> 1-Arsono-3-phospho-D-glycerate + NADH (R12785)

## Substrates
  D-glyceraldehyde 3-phosphate; arsenate; NAD+

## Products
  1-arsono-3-phospho-D-glycerate; NADH; H+

The enzyme described above: glyceraldehyde-3-phosphate dehydrogenase (arsenate-transferring)
EC 1.2.1.107
Class: Oxidoreductases > Acting on the aldehyde or oxo group of donors > With NAD+ or NADP+ as acceptor
Systematic name: D-glyceraldehyde-3-phosphate:NAD+ oxidoreductase (arsenate-transferring)

## Comment
  The enzyme, discovered in bacteria, is very similar to EC 1.2.1.12, glyceraldehyde-3-phosphate dehydrogenase (phosphorylating). However, the gene encoding it is located in arsenic resistance islands in the chromosome, next to a gene (arsJ) that encodes a transporter that removes the product, 1-arsono-3-phosphoglycerate, from the cell. Together the two proteins form an arsenic detoxification system.

## Orthologs
  glyceraldehyde-3-phosphate dehydrogenase (arsenate-transferring) (gapdh, K25224)

## History
  EC 1.2.1.107 created 2021

## References
  Chen J et al. Synergistic interaction of glyceraldehydes-3-phosphate dehydrogenase and ArsJ, a novel organoarsenical efflux permease, confers arsenate resistance. Mol Microbiol 100:945-53 (2016) PMID:26991003
  Wu S et al. Signature Arsenic Detoxification Pathways in Halomonas sp. Strain GFAJ-1. mBio 9:e00515-18 (2018) PMID:29717010
